Elucidated biosynthetic pathway for the individual steps in the formation of sarcinaxanthin and its glucosides from lycopene
Biosynthetic Pathway for γ-Cyclic Sarcinaxanthin in Micrococcus luteus: Heterologous Expression and Evidence for Diverse and Multiple Catalytic Functions of C50 Carotenoid Cyclases  . Roman Netzer, et al. J Bacteriol. 2010 Nov;192(21):5688-5699. PMC2953688, F4

Elucidated biosynthetic pathway for the individual steps in the formation of sarcinaxanthin and its glucosides from lycopene. CrtEBI, GGPP synthase, phytoene synthase, and phytoene desaturase; CrtE2, lycopene elongase; CrtYg plus CrtYf, C50 carotenoid γ-cyclase; CrtX, C50 carotenoid glycosyl transferase.

Automatic matches of the figure's words to Homo sapiens gene names (unchecked): RASA1
